Curated chemical-gene interactions, Comparative Toxicogenomics Database
Organism: Rattus norvegicus

Effects on cell and tissue processes:
- the compound affects copper ion homeostasis, in Serum (PMID 33779765)
- [the compound affects copper ion homeostasis] which results in decreased abundance of Copper, in Serum (PMID 33779765)
- the compound results in decreased ferroxidase activity, in Serum (PMID 33779765)
- the compound affects monoatomic ion homeostasis, in Serum (PMID 33779765)
- [the compound affects monoatomic ion homeostasis] which results in decreased abundance of Selenium, in Serum (PMID 33779765)

Compound: silver acetate (MeSH C103100)
